Organism: Homo sapiens
Category: Metabolite Pathway / Metabolic

Summary
Indoxyl sulfate is an indole compound that is formed through gut microbial metabolism from dietary tryptophan and a sulfation reaction in liver hepatic cells. After being transported into gut microbes, tryptophan undergoes a reaction with the enzyme tryptophanase to form indole. Indole that is produced from the gut microbes then enters systemic circulation. Ultimately this compound undergoes a sulfation reaction in a liver hepatocyte through a sulfotransferase enzyme to form Indoxyl sulfate. When this compound returns back into systemic circulation it is shown to be a major uremic toxin through high levels of retention. Indoxyl sulfate, like indoxyl glucuronide, is shown to cause a reduction in Erythropoetin production which ultimately results in renal anemia. It is also shown to cause vascular calcification and disrupt the electron transport chain and oxidative phosphorylation causing muscle atrophy

Proteins
Low affinity tryptophan permease

Genes in the diagram
acrE

Compounds and other labels in the diagram
Ammonia; Indole; Indoxyl; Indoxyl sulfate; L-Tryptophan; Protein; Pyruvate; Water

References
PMID 6268608, PMID 2502187, PMID 7686882, PMID 9058590, PMID 9918138, PMID 3782137, PMID 12471039, PMID 20417180, PMID 8363592, PMID 2022620, PMID 9278503

Pathway: Metabolism and Physiological Effects of Indoxyl Sulfate (SMP0123237)